Hypnotic
KEGG drug group DG03202

[Class]
* Neuropsychiatric agent

[Members]
* D01372  Zopiclone (JP19/INN)  <JP>
* Zolpidem
* D08690  Zolpidem (INN)
* D00706  Zolpidem tartrate (JP19/USP)  <JP/US>
* D00530  Zaleplon (JAN/USP/INN)  <US>
* D02624  Eszopiclone (JAN/USP/INN)  <JP/US>
* Flurazepam
* D00329  Flurazepam (JAN/INN)
* D00695  Flurazepam hydrochloride (USP)  <US>
* D01408  Flurazepam hydrochloride (JP19)  <JP>
* D00531  Nitrazepam (JP19/USAN/INN)  <JP>
* D01230  Flunitrazepam (JP19/USAN/INN)  <JP>
* D00311  Estazolam (JP19/USP/INN)  <JP/US>
* D00387  Triazolam (JP19/USP/INN)  <JP/US>
* D01657  Lormetazepam (JAN/USAN/INN)  <JP>
* D00370  Temazepam (USP/INN)  <US>
* D01744  Brotizolam (JP19/USAN/INN)  <JP>
* D00457  Quazepam (JAN/USP/INN)  <JP/US>
* D01514  Etizolam (JP19/INN)  <JP>
* D01758  Haloxazolam (JP19/INN)
* Rilmazafone
* D08481  Rilmazafone (INN)
* D01564  Rilmazafone hydrochloride hydrate (JP19)  <JP>
* D02689  Ramelteon (JAN/USAN/INN)  <JP/US>
* D10082  Suvorexant (JAN/USAN)  <JP/US>
* D11022  Lemborexant (JAN/USAN/INN)  <JP/US>
